SCF(COI1) ubiquitin ligase complex, variant CUL1-RBX1A-SKP1A
Organism: Arabidopsis thaliana
Complex Portal accession: CPX-1339
Also called: CRL1 complex; Cullin-RING Ligase 1 complex; Cullin-RING ubiquitin Ligase 1 complex; Cullin-Really Interesting New Gene E3 Ligase 1; Cullin-RING E3 ubiquitin ligase 1; SCF-COI1 ubiquitin-ligase complex
Assembly: Heterotetramer

SCF(COI1) is a member of the SCF (Skp1-Cullin-F-box) E3 ubiquitin ligase family, which catalyse the last step of ubiquitination cascade, promoting transfer of ubiquitin from an E2 enzyme to form a covalent bond with a substrate lysine. It perceives jasmonate signal and degrades Jasmonate ZIM Domain (JAZ) proteins, which repress the transcription factor MYC2 (Q39204) that binds to cis-acting elements of jasmonate response genes.

Properties: CUL1 is rigid and elongated and functions as a scaffold in the complex. SKP1A binds to the N-terminal Cullin repeat region 1 of CUL1 (CR1) and acts as an adapter recruiting the F-box protein COI1 which binds jasmonate and the substrate JAZ proteins. RBX1A binds to the C-terminal cullin-homology domain of CUL1 (CH) and recruits the E2 enzyme. N-terminal tri-helical F-box motif of COI1 binds to SKP1A via its C-terminal horseshoe-shaped solenoid domain formed by 18 tandem leucine-rich repeats (LRR). The top surface of the COI1 LRR domain has three long intra-repeat loops (loop-2, loop-12 and loop-14) that are involved in hormone and polypeptide substrate binding. The short Glu200-Val220 sequence of JAZ family protein TIFY10A (Q9LMA8) functions as the JAZ1 degron. Inositol pentakisphosphate functions as a cofactor of COI1 and potentiates jasmonate perception by the complex.

Gene Ontology: jasmonic acid mediated signaling pathway (GO:0009867); response to jasmonic acid (GO:0009753); SCF ubiquitin ligase complex (GO:0019005)

Components:
jasmonates (CHEBI:24937), 1 copy
zinc(2+) (CHEBI:29105), 3 copies
COI1 (Coronatine-insensitive protein 1, UniProt O04197), 1 copy
SKP1A (SKP1-like protein 1A, UniProt Q39255), 1 copy
RBX1A (RING-box protein 1a, UniProt Q940X7), 1 copy
CUL1 (Cullin-1, UniProt Q94AH6), 1 copy

EC: 2.3.2.27
Evidence: biological system reconstruction evidence based on inference from background scientific knowledge used in manual assertion (ECO:0005547)
References: PMID 20927106, PMID 21554755